Target: PKD1L3
Organism: Homo sapiens
Identifier: Q7Z443
Protein name: Polycystin-1-like protein 3

Regulation collected from pathway and interaction resources:
- AR (Androgen receptor) regulates transcription of PKD1L3 [HTRIdb; PMID 20610535]

Intercellular roles and location: cell surface, ion channel, plasma membrane, receptor, transmembrane, transporter